Kinetic measurements of one enzymatic reaction
Arabidopsis thaliana: procollagen-proline dioxygenase (EC 1.14.11.2), P4H1 (Q9ZW86). Source: Cloning and characterization of a low molecular weight prolyl 4-hydroxylase from Arabidopsis thaliana. Effective hydroxylation of proline-rich, collagen-like, and hypoxia-inducible transcription factor alpha-like peptides (PMID 11976332).
  forward direction; cofactor L-Ascorbate, Fe2+; recombinant; pH 7.8, 30 °C; concentration(L-Ascorbate) 0.001 M, concentration(Fe2+) 5e-05 M, concentration(2-Oxoglutarate) 0.0001 M, Km(Ser-Pro-Pro-Pro-Val-Tyr-Lys-Ser-Pro-Pro-Pro-Pro-Val-Lys-His-Tyr-Ser-Pro-Pro-Pro-Val) 4e-05 M

Reaction: O2 + 2-Oxoglutarate + Ser-Pro-Pro-Pro-Val-Tyr-Lys-Ser-Pro-Pro-Pro-Pro-Val-Lys-His-Tyr-Ser-Pro-Pro-Pro-Val <-> CO2 + Succinate + 4-Hydroxyprolyl-peptide (SABIO-RK)